RHEA:17265: aconitate Delta-isomerase

Enzyme classification: EC 5.3.3.7, aconitate Delta-isomerase
Equation: trans-aconitate = cis-aconitate
Left side:
- trans-aconitate [trans-aconitate(3−)]: CHEBI:15708; formula C6H3O6, charge -3; SMILES O=C([O-])/C=C(\CC(=O)[O-])C(=O)[O-]
Right side:
- cis-aconitate [cis-aconitate(3−)]: CHEBI:16383; formula C6H3O6, charge -3; SMILES O=C([O-])/C=C(/CC(=O)[O-])C(=O)[O-]
Reaction SMILES (left to right): O=C([O-])/C=C(\CC(=O)[O-])C(=O)[O-]>>O=C([O-])/C=C(/CC(=O)[O-])C(=O)[O-]
Status: approved, chemically balanced.
Gene Ontology function: GO:0047614 aconitate delta-isomerase activity
Cross-references: EcoCyc ACONITATE-DELTA-ISOMERASE-RXN; MetaCyc ACONITATE-DELTA-ISOMERASE-RXN; KEGG R02244

Enzymes curated in Swiss-Prot (2 proteins, 2 organisms):
- Pseudomonas sp: ais, Aconitate isomerase (A0A0A1H8I4; experimental; PMID:26293748)
- Acinetobacter baylyi (strain ATCC 33305 / BD413 / ADP1): pacI, Periplasmic aconitate isomerase (Q6FC18; curator inference; PMID:38289138)

Literature: PMID:5114988, PMID:26293748, PMID:5114987
